D-glucose-6-phosphate:NAD+ oxidoreductase
KEGG reaction R10519

Equation
D-Glucose 6-phosphate + NAD+ <=> 3-Dehydro-D-glucose 6-phosphate + NADH + H+

Compounds
* NAD+ (C00003, C21H28N7O14P2)
* NADH (C00004, C21H29N7O14P2)
* H+ (C00080, H)
* D-Glucose 6-phosphate (C00092, C6H13O9P)
* 3-Dehydro-D-glucose 6-phosphate (C20668, C6H11O9P)

Substrate-product pairs
* NAD+ / NADH (RC00001)
* D-Glucose 6-phosphate / 3-Dehydro-D-glucose 6-phosphate (RC00182)

Pathways
* Biosynthesis of various antibiotics (map00998)
* Metabolic pathways (map01100)
* Biosynthesis of secondary metabolites (map01110)

Modules
* Kanosamine biosynthesis, glucose-6P => kanosamine (M00877)

Enzymes
* glucose-6-phosphate 3-dehydrogenase (EC 1.1.1.361)

Orthologs
* glucose-6-phosphate 3-dehydrogenase (ntdC, K18652)

Cross-references
* RHEA: 37550
